Organism: Synechococcus sp. (strain CC9902)

Member: tRNA (guanine-N(7)-)-methyltransferase, gene trmB (Syncc9902_2064), UniProt Q3AW35, EC 2.1.1.33
  guanosine(46) in tRNA + S-adenosyl-L-methionine = N(7)-methylguanosine(46) in tRNA + S-adenosyl-L-homocysteine [RHEA:42708]
  Function: Catalyzes the formation of N(7)-methylguanine at position 46 (m7G46) in tRNA.
  Evidence for the pathway: by sequence model

Pathway: N(7)-methylguanine-tRNA biosynthesis (trna modification) in Synechococcus sp. (strain CC9902).
